Calcoco2 (MGI:MGI:1343177)
Organism: Mus musculus
Type: Gene Ontology causal activity model

Other statements:
- Calcoco2 (located in PML body) [GO_REF:0000008]